Sustained activation of NFKB by IL-1 in astrocytes
The interleukin-1 signalling pathway in astrocytes: a key contributor to inflammation in the brain. Paul N Moynagh. J Anat. 2005 Sep;207(3):265-269. PMC1571539, F1

Model for sustained activation of NFκB by IL-1 in astrocytes. Engagement of the IL-1 receptor (IL-1R) leads to activation of IκB-kinases and subsequent phosphorylation and degradation of the various IκB isoforms. NFκB translocates to the nucleus and induces the expression of leukocyte adhesion molecules, chemokines, IκB-α, IκB-ε but not IκB-β. The form of NFκB that is susceptible to inhibition by IκB-β thus remains bound to DNA for sustained periods of time.

Possible Homo sapiens genes, matched automatically to the figure's text: CXCL11, PF4, PPBP, CXCL6, CXCL2, CXCL9, CXCL13, CXCL5, CXCL1, CXCL12, CXCL8, CXCL3, CXCL14, IL1A, CXCL10, IL1B
